TOMM20: pathway-derived functional interactions
Reactome functional interaction network. Organism: Homo sapiens.

TOMM20 acts on [catalysis, same complex] TOMM40.
TOMM20 acts on [catalysis, shared input] RPS27A, UBA52, UBB, UBC, UBE2D2, UBE2D3, UBE2L3, UBE2N, UBE2V1.
TOMM20 acts on and is acted on by [catalysis] PINK1.
TOMM20 is functionally linked, without direction, to [same complex, shared input] ATG12, ATG5, ATG9A, MAP1LC3A, MAP1LC3B, OPTN, PRKN, SQSTM1, TBK1.
TOMM20 is functionally linked, without direction, to [same complex] TOMM22, TOMM5, TOMM6, TOMM7, TOMM70, USP30.